Two-photon fluorescence imaging reveals a Golgi apparatus superoxide anion-mediated hepatic ischaemia-reperfusion signalling pathway †Electronic supplementary information (ESI) available. See DOI: 10.1039/c8sc03917h
Two-photon fluorescence imaging reveals a Golgi apparatus superoxide anion-mediated hepatic ischaemia-reperfusion signalling pathway †Electronic supplementary information (ESI) available. See DOI: 10.1039/c8sc03917h . Wen Zhang, et al. Chem Sci. 2019 Jan 21;10(3):879-883. PMC6346286, F6

. Model for the signalling role of O2˙– in IR cells and mice.

Text mining of the figure suggests these Homo sapiens genes: CASP3, CASP5, CASP6, CASP7, CASP12, CASP14, CASP1, CASP2, CASP4, CASP10, TNF, CASP9, CASP8
